MNXR200651: reaction in the MetaNetX namespace

Reaction: glycine-modified Kdo-lipid A (Vibrio cholerae serogroup O1 El Tor) (MNXM1560204) + an [AlmF glycyl-carrier protein] (MNXM1562693) = phospho-alpha-Kdo-lipid A (Vibrio cholerae serogroup O1 El Tor) (MNXM1560212) + a glycyl-[AlmF glycyl-carrier protein] (MNXM1562896)
Mass and charge balanced.
Compounds:
- glycine-modified Kdo-lipid A (Vibrio cholerae serogroup O1 El Tor) (MNXM1560204; metacycM:CPD2G6Z-10), C100H180N3O37P3, charge -6, SMILES CCCCCCCCCCCCCC(=O)O[C@H](CCCCCCCCCCC)CC(=O)N[C@H]1[C@H](OC[C@H]2O[C@H](OP(=O)([O-])[O-])[C@H](NC(=O)C[C@H](O)CCCCCCCCCCC)[C@@H](OC(=O)C[C@H](O)CCCCCCCCC)[C@@H]2O)O[C@H](CO[C@]2(C(=O)[O-])C[C@@H](OP(=O)([O-])[O-])[C@@H](O)[C@@H]([C@H](O)CO)O2)[C@@H](OP(=O)([O-])[O-])[C@@H]1OC(=O)C[C@@H](CCCCCCCCC)OC(=O)C[C@@H](CCCCCCCCC)OC(=O)C[NH3+]
- an [AlmF glycyl-carrier protein] (MNXM1562693; metacycM:AlmF), C14H25N3O8PS*2, charge -1, SMILES [*]N[C@@H](COP(=O)([O-])OCC(C)(C)[C@@H](O)C(=O)NCCC(=O)NCCS)C([*])=O
- phospho-alpha-Kdo-lipid A (Vibrio cholerae serogroup O1 El Tor) (MNXM1560212; metacycM:CPD2G6Z-8), C98H176N2O36P3, charge -7, SMILES CCCCCCCCCCCCCC(=O)O[C@H](CCCCCCCCCCC)CC(=O)N[C@H]1[C@H](OC[C@H]2O[C@H](OP(=O)([O-])[O-])[C@H](NC(=O)C[C@H](O)CCCCCCCCCCC)[C@@H](OC(=O)C[C@H](O)CCCCCCCCC)[C@@H]2O)O[C@H](CO[C@]2(C(=O)[O-])C[C@@H](OP(=O)([O-])[O-])[C@@H](O)[C@@H]([C@H](O)CO)O2)[C@@H](OP(=O)([O-])[O-])[C@@H]1OC(=O)C[C@@H](CCCCCCCCC)OC(=O)C[C@H](O)CCCCCCCCC
- a glycyl-[AlmF glycyl-carrier protein] (MNXM1562896; metacycM:Glycyl-AlmF), C16H29N4O9PS*2, charge 0, SMILES [*]N[C@@H](COP(=O)([O-])OCC(C)(C)[C@@H](O)C(=O)NCCC(=O)NCCSC(=O)C[NH3+])C([*])=O

The same reaction in each source database:
- MetaCyc RXN2G6Z-23: a glycyl-[AlmF glycyl-carrier protein] + phospho-alpha-Kdo-lipid A (Vibrio cholerae serogroup O1 El Tor) => glycine-modified Kdo-lipid A (Vibrio cholerae serogroup O1 El Tor) + an [AlmF glycyl-carrier protein]
